Equation: alpha-D-ribose 1-methylphosphonate 5-triphosphate + H2O = alpha-D-ribose 1-methylphosphonate 5-phosphate + diphosphate + H(+)
Left side:
- alpha-D-ribose 1-methylphosphonate 5-triphosphate [α-D-ribose 1-methylphosphonate 5-triphosphate(5−)]: CHEBI:68823; formula C6H11O16P4, charge -5; SMILES CP(=O)([O-])O[C@H]1O[C@H](COP(=O)([O-])OP(=O)([O-])OP(=O)([O-])[O-])[C@@H](O)[C@H]1O
- H2O [water]: CHEBI:15377; formula H2O, charge 0; SMILES O
Right side:
- alpha-D-ribose 1-methylphosphonate 5-phosphate [α-D-ribose 1-methylphosphonate 5-phosphate(3−)]: CHEBI:68686; formula C6H11O10P2, charge -3; SMILES CP(=O)([O-])O[C@H]1O[C@H](COP(=O)([O-])[O-])[C@@H](O)[C@H]1O
- diphosphate [diphosphate(3−)]: CHEBI:33019; formula HO7P2, charge -3; SMILES O=P([O-])([O-])OP(=O)([O-])O
- H(+) [hydron]: CHEBI:15378; formula H, charge 1; SMILES [H+]
Reaction SMILES (left to right): CP(=O)([O-])O[C@H]1O[C@H](COP(=O)([O-])OP(=O)([O-])OP(=O)([O-])[O-])[C@@H](O)[C@H]1O.[H]O[H]>>CP(=O)([O-])O[C@H]1O[C@H](COP(=O)([O-])[O-])[C@@H](O)[C@H]1O.O=P([O-])([O-])OP(=O)([O-])O.[H+]
Status: approved, chemically balanced.

Enzymes curated in Swiss-Prot (1 proteins, 1 organisms):
- Escherichia coli (strain K12): phnM (P16689; experimental; PMID:22089136)

Literature: PMID:22089136

Enzyme classification: EC 3.6.1.63, alpha-D-ribose 1-methylphosphonate 5-triphosphate diphosphatase
Cross-references: MetaCyc RXN0-6733
Rhea entry RHEA:34683.
